Text mining of the figure suggests these Homo sapiens genes: TNF, IRF3, TLR4, NLRP3, TBK1

Caption: Innate-immune signaling and immunometabolic reprogramming. Binding of cyclic dinucleotides (CDNs) to STING promotes its homodimerization and subsequent higher order oligomerization, which facilitates phosphorylation of downstream TANK-binding kinase-1 (TBK1) dimers and activates both the IRF3 and NF-κB signaling pathways. Activated IRF3 drives the production of IFNs, whereas NF-κB regulates early inflammatory genes and endothelial cell surface molecule expression. Plasma cell-free DNA (cfDNA) that accumulates in lysosomes can likewise induce type I IFN production through a STING-dependent mechanism. Ligation of TLR4 by LPS causes perinuclear translocation of STING, followed by enhanced IRF3 phosphorylation and increased NLRP3 expression. Complement activation products C3a, C5a and C5b bind their membrane receptors to elicit pro-inflammatory responses; for example, C5a phosphorylates p47^phox, activates the NADPH oxidase complex and triggers an oxidative burst that kills pathogens. Excessive C5a, however, up-regulates IκBα, suppresses NF-κB mediated transcription and decreases tumor necrosis factor (TNF) secretion. Following PAMP stimulation, cells that normally generate energy via the tricarboxylic acid (TCA) cycle and OXPHOS shift toward aerobic glycolysis for rapid ATP supply, leading to ATP and NAD+ depletion, increased lactate production and the onset of “immunometabolic paralysis”
Paper: Immunometabolic reprogramming in sepsis: mechanisms, clinical endotypes, and therapeutic opportunities. Chibo Liu, et al. Front Immunol. 2026 Mar 30;17(NA). PMC13070790, F1
Pathway figure: Innate-immune signaling and immunometabolic reprogramming
